OptFlux repository model iCyn731: beta-Alanine metabolism
Organism: an organism that the file does not name
5 reactions and 4 genes.
The model file names no subsystems; reactions are grouped by the subsystem or pathway that their identifiers have in BiGG, VMH, KEGG or MetaCyc, so a group may be only a fragment of its pathway.

- 3-Hydroxypropanoyl-CoA ⇌ H2O + Acrylyl-CoA in the cytosol. 3-Hydroxypropionyl-CoA hydro-lyase (EC 4.2.1.17), encoded by Cyan7425_3065.
- FADH2 + Acrylyl-CoA → FAD + Propionyl-CoA in the cytosol. Propanoyl-CoA:(acceptor) 2,3-oxidoreductase (EC 1.3.99.3), encoded by Cyan7425_1173.
- L-Alanine + 3-Oxopropanoate ⇌ Pyruvate + beta-Alanine in the cytosol. L-Alanine:3-oxopropanoate aminotransferase (EC 2.6.1.18), encoded by Cyan7425_3898.
- ATP + beta-Alanine + Pantoate → H+ + PPi + AMP + PAN in the cytosol. (R)-Pantoate:beta-alanine ligase (AMP-forming) (EC 6.3.2.1), encoded by Cyan7425_3339.
- L-Aspartate + H+ → CO2 + beta-Alanine in the cytosol. L-Aspartate 1-carboxy-lyase (EC 4.1.1.11), no gene assigned.